Pathway: protoporphyrin-IX biosynthesis
Organism: Rickettsia conorii (strain ATCC VR-613 / Malish 7)

Class: Porphyrin-containing compound metabolism

Sub-pathway: 5-aminolevulinate from glycine
Step 1 of 1: 5-aminolevulinate synthase, gene hemA (RC1303), UniProt Q92G23, EC 2.3.1.37
  succinyl-CoA + glycine + H(+) = 5-aminolevulinate + CO2 + CoA [RHEA:12921]
  Cofactors: pyridoxal 5'-phosphate

Sub-pathway: coproporphyrinogen-III from 5-aminolevulinate
Step 2 of 4: Porphobilinogen deaminase, gene hemC (RC0706), UniProt Q92HR5, EC 2.5.1.61
  4 porphobilinogen + H2O = hydroxymethylbilane + 4 NH4(+) [RHEA:13185]
  Cofactors: dipyrromethane
  Evidence for the pathway: by sequence model
Step 4 of 4: Uroporphyrinogen decarboxylase, gene hemE (RC1374), UniProt Q92FV3, EC 4.1.1.37
  uroporphyrinogen III + 4 H(+) = coproporphyrinogen III + 4 CO2 [RHEA:19865]
  Location: Cytoplasm
  Function: Catalyzes the decarboxylation of four acetate groups of uroporphyrinogen-III to yield coproporphyrinogen-III.
  Evidence for the pathway: by sequence model

Sub-pathway: protoporphyrinogen-IX from coproporphyrinogen-III (O2 route)
Step 1 of 1: Oxygen-dependent coproporphyrinogen-III oxidase, gene hemF (RC1369), UniProt Q92FV8, EC 1.3.3.3
  coproporphyrinogen III + O2 + 2 H(+) = protoporphyrinogen IX + 2 CO2 + 2 H2O [RHEA:18257]
  Cofactors: a divalent metal cation
  Location: Cytoplasm
  Evidence for the pathway: by sequence model
